Purine nucleotide biosynthesis in Escherichia coli (strain K12)

Class: Purine metabolism

Regulator: HTH-type transcriptional repressor PurR, gene purR (b1658), UniProt P0ACP7
  Function: Is the main repressor of the genes involved in the de novo synthesis of purine nucleotides, regulating purB, purC, purEK, purF, purHD, purL, purMN and guaBA expression. In addition, it participates in the regulation or coregulation of genes involved in de novo pyrimidine nucleotide biosynthesis, salvage and uptake (pyrC, pyrD, carAB and codBA), and of several genes encoding enzymes necessary for nucleotide and polyamine biosynthesis (prsA, glyA, gcvTHP, speA, glnB). Binds to a 16-bp palindromic sequence located within the promoter region of pur regulon genes. The consensus binding sequence is 5'-ACGCAAACGTTTTCNT-3'. PurR is allosterically activated to bind its cognate DNA by binding the purine corepressors, hypoxanthine or guanine, thereby effecting transcription repression.
